Phospholipids
Rattus norvegicus, Comparative Toxicogenomics Database, MeSH D010743

Interactions in context:
- LEPR gene mutant form results in increased oxidation of Phospholipids (PMID 29743445)
- [LEPR gene mutant form results in increased oxidation of Phospholipids] which results in increased abundance of Thiobarbituric Acid Reactive Substances (PMID 29743445)
- [Pioglitazone binds to and results in increased activity of PPARG protein] promotes the reaction [Dietary Fats results in increased abundance of Phospholipids] (PMID 19403437)

Effects on cell and tissue processes:
- [Arsenic results in decreased lipid homeostasis] which results in decreased abundance of Phospholipids, in Mitochondria, Liver (PMID 24295472)
- Ascorbic Acid inhibits the reaction [[Arsenic results in decreased lipid homeostasis] which results in decreased abundance of Phospholipids], in Mitochondria, Liver (PMID 24295472)
- diallyl trisulfide inhibits the reaction [[Arsenic results in decreased lipid homeostasis] which results in decreased abundance of Phospholipids], in Mitochondria, Liver (PMID 24295472)
- cyclohexyl carbamic acid 3'-carbamoylbiphenyl-3-yl ester promotes the reaction [[[Desoxycorticosterone Acetate co-treated with Sodium Chloride, Dietary] results in increased membrane lipid metabolic process] which results in decreased abundance of Phospholipids], in Kidney, Cell Membrane (PMID 30502333)
- [[Desoxycorticosterone Acetate co-treated with Sodium Chloride, Dietary] results in increased membrane lipid metabolic process] which results in decreased abundance of Phospholipids, in Kidney, Cell Membrane (PMID 30502333)
- bisphenol A promotes the reaction [[NG-Nitroarginine Methyl Ester results in increased phospholipid catabolic process] which results in decreased abundance of Phospholipids], in Liver (PMID 38029875)
- [NG-Nitroarginine Methyl Ester results in increased phospholipid catabolic process] which results in decreased abundance of Phospholipids, in Liver (PMID 38029875)
- [bisphenol A affects phospholipid homeostasis] which affects the abundance of Phospholipids, in Liver (PMID 33243495)
- [bisphenol A affects phospholipid homeostasis] which results in decreased abundance of Phospholipids, in Liver (PMID 35890622)
- bisphenol A promotes the reaction [[NG-Nitroarginine Methyl Ester affects phospholipid homeostasis] which results in decreased abundance of Phospholipids], in Kidney (PMID 37718616)
- coenzyme Q10 inhibits the reaction [[Lipopolysaccharides results in decreased phospholipid homeostasis] which results in decreased abundance of Phospholipids], in Brain (PMID 11401418)
- eleostearic acid inhibits the reaction [[sodium arsenite affects phospholipid homeostasis] which results in decreased abundance of Phospholipids], in Kidney (PMID 23422533)
- [Lipopolysaccharides results in decreased phospholipid homeostasis] which results in decreased abundance of Phospholipids, in Brain (PMID 11401418)
- [NG-Nitroarginine Methyl Ester affects phospholipid homeostasis] which results in decreased abundance of Phospholipids, in Kidney (PMID 37718616)
- punicic acid inhibits the reaction [[sodium arsenite affects phospholipid homeostasis] which results in decreased abundance of Phospholipids], in Kidney (PMID 23422533)
- Quercetin inhibits the reaction [[Lipopolysaccharides results in decreased phospholipid homeostasis] which results in decreased abundance of Phospholipids], in Brain (PMID 11401418)
- [sodium arsenate results in decreased phospholipid homeostasis] which results in increased abundance of Phospholipids, in Serum (PMID 24562057)
- [sodium arsenite affects phospholipid homeostasis] which results in decreased abundance of Phospholipids, in Kidney (PMID 23422533)
- [Amiodarone affects phospholipid metabolic process] which results in increased abundance of Phospholipids, in Serum (PMID 22291062)
- Arbutin inhibits the reaction [[Isoproterenol affects phospholipid metabolic process] which results in decreased abundance of Phospholipids], in Heart (PMID 32757845)
- Arbutin inhibits the reaction [[Isoproterenol affects phospholipid metabolic process] which results in decreased abundance of Phospholipids], in Liver (PMID 32757845)
- Atropine inhibits the reaction [[Dichlorvos affects phospholipid metabolic process] which results in increased abundance of Phospholipids], in Liver (PMID 39733793)
- Betulinic Acid inhibits the reaction [[Dimethylnitrosamine affects phospholipid metabolic process] which results in decreased abundance of Phospholipids], in Liver (PMID 34472159)
- Betulinic Acid inhibits the reaction [[Dimethylnitrosamine affects phospholipid metabolic process] which results in decreased abundance of Phospholipids], in Kidney (PMID 34472159)
- [Cisplatin affects phospholipid metabolic process] which results in increased abundance of Phospholipids, in Serum (PMID 33832332)
- [Dichlorvos affects phospholipid metabolic process] which results in increased abundance of Phospholipids, in Liver (PMID 39733793)
- [[Dietary Fats co-treated with Sucrose] affects phospholipid metabolic process] which results in increased abundance of Phospholipids, in Serum (PMID 39986364)
- [Dimethylnitrosamine affects phospholipid metabolic process] which results in decreased abundance of Phospholipids, in Liver (PMID 34472159)
- [Dimethylnitrosamine affects phospholipid metabolic process] which results in decreased abundance of Phospholipids, in Kidney (PMID 34472159)
- Diosgenin inhibits the reaction [[Streptozocin affects phospholipid metabolic process] which results in increased abundance of Phospholipids], in Plasma (PMID 35305976)
- Diosgenin inhibits the reaction [[Streptozocin affects phospholipid metabolic process] which results in increased abundance of Phospholipids], in Aorta (PMID 35305976)
- gamma-sitosterol inhibits the reaction [[[Dietary Fats co-treated with Sucrose] affects phospholipid metabolic process] which results in increased abundance of Phospholipids], in Serum (PMID 39986364)
- Hesperidin inhibits the reaction [[Dichlorvos affects phospholipid metabolic process] which results in increased abundance of Phospholipids], in Liver (PMID 39733793)
- [Isoproterenol affects phospholipid metabolic process] which results in decreased abundance of Phospholipids, in Heart (PMID 32757845, 33242989)
- [Isoproterenol affects phospholipid metabolic process] which results in decreased abundance of Phospholipids, in Liver (PMID 32757845)
- [Isoproterenol affects phospholipid metabolic process] which results in increased abundance of Phospholipids, in Plasma (PMID 33242989)
- Metformin inhibits the reaction [[[Dietary Fats co-treated with Sucrose] affects phospholipid metabolic process] which results in increased abundance of Phospholipids], in Serum (PMID 39986364)
- [[sodium arsenite results in increased abundance of Arsenic] which results in increased phospholipid metabolic process] which results in increased abundance of Phospholipids, in Heart (PMID 37906532)
- [Streptozocin affects phospholipid metabolic process] which results in increased abundance of Phospholipids, in Plasma (PMID 35305976)
- [Streptozocin affects phospholipid metabolic process] which results in increased abundance of Phospholipids, in Aorta (PMID 35305976)
- [sulforaphane affects phospholipid metabolic process] which results in increased abundance of Phospholipids, in Heart (PMID 37906532)
- sulforaphane inhibits the reaction [[[sodium arsenite results in increased abundance of Arsenic] which results in increased phospholipid metabolic process] which results in increased abundance of Phospholipids], in Heart (PMID 37906532)
- thymoquinone inhibits the reaction [[Cisplatin affects phospholipid metabolic process] which results in increased abundance of Phospholipids], in Serum (PMID 33832332)
- zingiberene inhibits the reaction [[Isoproterenol affects phospholipid metabolic process] which results in decreased abundance of Phospholipids], in Heart (PMID 33242989)
- zingiberene inhibits the reaction [[Isoproterenol affects phospholipid metabolic process] which results in increased abundance of Phospholipids], in Plasma (PMID 33242989)
- [[Mechlorethamine affects regulation of lipid metabolic process] results in increased secretion of [Phospholipids co-treated with Cholesterol]] which results in increased positive regulation of macrophage derived foam cell differentiation, in Lung, Macrophages, Alveolar (PMID 31428777)
- [Mechlorethamine affects regulation of lipid metabolic process] results in increased secretion of [Phospholipids co-treated with Cholesterol], in Lung (PMID 31428777)
- [[Mechlorethamine affects regulation of lipid metabolic process] results in increased secretion of [Phospholipids co-treated with Cholesterol]] which results in increased expression of CD163 mRNA, in Lung, Macrophages, Alveolar (PMID 31428777)
- [[Mechlorethamine affects regulation of lipid metabolic process] results in increased secretion of [Phospholipids co-treated with Cholesterol]] which results in increased expression of CX3CR1 mRNA, in Lung, Macrophages, Alveolar (PMID 31428777)
- [[Mechlorethamine affects regulation of lipid metabolic process] results in increased secretion of [Phospholipids co-treated with Cholesterol]] which results in increased expression of IL10 mRNA, in Lung, Macrophages, Alveolar (PMID 31428777)
- [[Mechlorethamine affects regulation of lipid metabolic process] results in increased secretion of [Phospholipids co-treated with Cholesterol]] which results in increased expression of NOS2 mRNA, in Lung, Macrophages, Alveolar (PMID 31428777)
- [[Mechlorethamine affects regulation of lipid metabolic process] results in increased secretion of [Phospholipids co-treated with Cholesterol]] which results in increased expression of PTGS2 mRNA, in Lung, Macrophages, Alveolar (PMID 31428777)
- [Fenitrothion results in decreased regulation of phospholipid metabolic process] which results in increased abundance of Phospholipids, in Testis (PMID 29292090)
